Text mining of the figure suggests these Homo sapiens genes: NRG1, NRG2

Caption: Model for regulation of FLO11 gene expression by the Snf1-Nrg pathway. (A) In haploid cells, the Snf1 kinase is activated in response to glucose limitation and relieves Nrg-mediated repression of FLO11. Expression of FLO11 is critical for invasive growth and biofilm formation. It is also possible that Snf1 affects FLO11 by other Nrg-independent mechanisms. (B) In diploid cells, the Snf1 kinase is activated under conditions of nitrogen limitation that lead to pseudohyphal differentiation. The simple model is that Snf1 responds to a low nitrogen signal, but there is no evidence to exclude other possibilities (see text).
Paper: Snf1 Protein Kinase and the Repressors Nrg1 and Nrg2 Regulate FLO11, Haploid Invasive Growth, and Diploid Pseudohyphal Differentiation. Sergei Kuchin, et al. Mol Cell Biol. 2002 Jun;22(12):3994-4000. PMC133850, F5
Pathway figure: Model for regulation of FLO11 gene expression by the Snf1-Nrg pathway
